Flavonoids: Classification, Function, and Molecular Mechanisms Involved in Bone Remodelling
Flavonoids: Classification, Function, and Molecular Mechanisms Involved in Bone Remodelling. Priyanka Ramesh, et al. Front Endocrinol (Lausanne). 2021;12:779638. PMC8649804, F7

Effect of hesperidin on signalling pathway regulating differentiation of osteoblasts.

Possible Homo sapiens genes, matched automatically to the figure's text: SMAD5, SMAD3, SMAD1, SMAD4, SMAD2, IGF1, TF, RUNX2
Possible Mus musculus genes, matched automatically to the figure's text: Smad5, Smad3, Smad1, Smad4, Smad2, Runx2, alp
